Pathway figure: Directional pathway satisfying TIM of Table
Paper: Inference of dynamic biological networks based on responses to drug perturbations. Noah Berlow, et al. EURASIP J Bioinform Syst Biol. 2014 Dec;2014:14. PMC5270455, F15
Text mining of the figure suggests these Homo sapiens genes: AKT2, PSMB5, EGFR, TGFBR2, HDAC1

Caption: Directional pathway satisfying TIM of Table .
